2-Pyrroline-2-carboxyl-[pcp] (cpd13439) in ModelSEED biochemistry

formula C5H6NORS, charge 0, mass 129.0; SMILES *SC(=O)C1=CCCN1

KEGG C12482

Formed in:
- FAD + L-Prolyl-[pcp] <=> H+ + FADH2 + 2-Pyrroline-2-carboxyl-[pcp] (rxn07151)
Consumed in:
- 2-Pyrroline-2-carboxyl-[pcp] <=> 2 H+ + Pyrrole-2-carboxyl-[pcp] (rxn07152)